Reaction: 2-formylbenzoate + 2 H(+) + pyruvate = trans-2-carboxybenzylidenepyruvic acid + H2O
Mass and charge balanced.
Compounds:
- 2-formylbenzoate (MNXM1883; chebi:58203), C8H5O3, charge -1, SMILES O=CC1=CC=CC=C1C(=O)[O-]
- H(+) (MNXM1; mnx:PROTON), H, charge 1, SMILES [H+]
- pyruvate (MNXM23; chebi:15361), C3H3O3, charge -1, SMILES CC(=O)C(=O)[O-]
- trans-2-carboxybenzylidenepyruvic acid (MNXM735667; chebi:15612), C11H8O5, charge 0, SMILES O=C(O)C(=O)/C=C/C1=C(C(=O)O)C=CC=C1
- H2O (WATER; mnx:WATER), H2O, charge 0, SMILES [H]O[H]

The same reaction in each source database:
- KEGG: (3E)-4-(2-Carboxyphenyl)-2-oxobut-3-enoate + H2O <=> 2-Carboxybenzaldehyde + Pyruvate
- MetaCyc: (3E)-4-(2-carboxyphenyl)-2-oxobut-3-enoate + H2O = 2-formylbenzoate + pyruvate
- ModelSEED: H2O + trans-2'-Carboxybenzalpyruvate = Pyruvate + o-Formylbenzoic acid

Names: (3E)-4-(2-carboxyphenyl)-2-oxobut-3-enoate 2-carboxybenzaldehyde-lyase; (3E)-4-(2-Carboxyphenyl)-2-oxobut-3-enoate 2-carboxybenzaldehyde-lyase; (3E)-4-(2-Carboxyphenyl)-2-oxobut-3-enoate; (3Z)-4-(2-carboxyphenyl)-2-oxobut-3-enoate 2-formylbenzoate-lyase; (3Z)-4-(2-carboxyphenyl)-2-oxobut-3-enoate 2-formylbenzoate-lyase (pyruvate-forming); 2'-carboxybenzalpyruvate aldolase; 2-carboxybenzaldehyde-lyase; 4-(2-carboxyphenyl)-2-oxobut-3-enoate aldolase; R03465
EC numbers: 4.1.2.34 (4-(2-carboxyphenyl)-2-oxobut-3-enoate aldolase)
Source identifiers: KEGG R03465, MetaCyc 4.1.2.34-RXN, ModelSEED rxn02481
MetaNetX MNXR108190
